TBR1 (T-box, brain, 1)
Signalling relations curated in SPIKE. Organism: Homo sapiens.

Interacts with: IKBKE (IP) [PMID 17353931]; TSPYL2 [PMID 15066269]; CASK (Y2H) [PMID 11377421]; RFXANK (IP) [PMID 17353931]